Organism: Homo sapiens
Source: CORUM
Cell line: in vitro
Purification: x-ray crystallography
Reference: PMID 10353245

Subunits (2):
- RAN (RAN, member RAS oncogene family): GTP-binding nuclear protein Ran
- TNPO1 (transportin 1): Transportin-1

Complex: RAN-TNPO1 complex
The import receptor TNPO1 (TRN1) binds its substrates in the absence of RanGTP, i.e. in the cytoplasm, and release them upon interaction with RanGTP which should happen in the nucleus where the RanGTP concentration is predicted to be high. TNPO1 mediates the transport for heterogeneous nuclear ribonucleoprotein A1 (hnRNP A1), hnRNP D, TAP, a ribosomal protein L23a, c-Fos, HIV Rev, and others.
Synonyms: karyopherin-beta2-Ran x GppNHp complex
Functions: nucleus; cytoplasm; protein import into nucleus
